Relations of Homo sapiens RNF213 in Comparative Toxicogenomics Database, through Pathway Commons
This database curates links between chemicals and genes. Its gene-to-gene pairs are inferred by rule, often only because both genes are linked to the same chemical, so the cited papers may not show a direct effect.

RNF213 has its expression controlled by IFNA1 [PMID 20370541]; IFNA13 [PMID 20370541]; IFNG; TNF.
RNF213 has its state changed by AQP7 [PMID 11972053, 32406909]; AQP9 [PMID 11972053, 19341753, 32406909]; AS3MT [PMID 28537708, 32406909]; CTSL [PMID 23968587, 32406909]; GSTO1 [PMID 16930657, 32406909]; PNP [PMID 12928150, 19248796, 32406909]; SLCO1B1 [PMID 16479312, 32406909].
RNF213 is affected by (-)-epigallocatechin 3-gallate [PMID 22079256]; 2,2',4,4'-Tetrabromodiphenyl ether [PMID 19095052]; 2,3,7,8-tetrachlorodibenzodioxine [PMID 17101203]; Arsenic [PMID 25304211]; Delta(9)-tetrahydrocannabinol [PMID 29691375]; LY294002 [PMID 26278786]; N(alpha)-methyl-L-tryptophan [PMID 31054353]; Resveratrol [PMID 23557933]; S-(1,2-dichlorovinyl)-L-cysteine [PMID 35811015]; Vincristine [PMID 23649840]; actinomycin D [PMID 26278786]; aflatoxin B1 [PMID 19770486, 21641981, 30157460]; all-trans-retinoic acid [PMID 21934132, 23724009, 33167477]; arsenite(3-) [PMID 32406909]; benzo[a]pyrene [PMID 21632981, 30157460]; benzo[e]pyrene [PMID 30157460]; bisphenol A [PMID 26794494, 29275510]; butanal [PMID 26079696]; caffeine [PMID 35688186]; copper(II) sulfate [PMID 19549813]; coumarin [PMID 35688186]; crocidolite asbestos [PMID 18687144]; dicrotophos [PMID 28302478]; doxorubicin [PMID 29803840]; entinostat [PMID 27188386].
RNF213 is affected by formaldehyde [PMID 23649840]; ivermectin [PMID 32959892]; methapyrilene [PMID 30157460]; methyl methanesulfonate [PMID 23649840]; nickel atom [PMID 24768652, 25583101]; nickel sulfate [PMID 22714537]; paracetamol [PMID 21420995]; polychlorobiphenyl [PMID 21334430]; potassium chromate [PMID 22079256]; propanal [PMID 26079696]; quercetin [PMID 21632981]; ribonucleotide; sodium arsenite [PMID 30528433]; succimer [PMID 26378955]; sunitinib [PMID 31533062]; urethane [PMID 28818685]; valproic acid [PMID 19101580, 23179753, 27188386, 29154799]; zidovudine [PMID 20370541].
RNF213 is in a complex with G3BP1.